Organism: Arabidopsis thaliana
Source: PlantGSEA

Genes (13):
AT1G17410 AT2G21550 AT4G23900 DUT1 NDPK1 NDPK2 NDPK3 RNR1 RNR2A THY-1 THY-2 TSO2 ZEU1

Gene set: PYRIMIDINE_DEOXYRIBONUCLEOTIDES_DE_NOVO_BIOSYNTHESIS
pyrimidine deoxyribonucleotides de novo biosynthesis
Collection: other
